Pathway figure: Promise and problems of metabolic-based therapies for heart failure
Paper: The promise and problems of metabolic-based therapies for heart failure. Dianne M. Perez. Interv Cardiol (Lond). ;13(6):415-424. PMC8715677, F2

Caption: Glucose Metabolic Pathways. Abbreviations: ADP: Adenosine Diphosphate; ATP: Adenosine Triphosphate; CoA: Coenzyme A; FAD: Flavin Adenine Dinucleotide; GLUT: Glucose transporter; IMM: Inner Mitochondrial Membrane; OMM: Outer Mitochondrial Membrane; PFK: phosphofructokinase; PPP: Pentose Phosphate Pathway; NAD: Nicotinamide Adenine Dinucleotide; NADP: Nicotinamide Adenine Dinucleotide Phosphate; TCA: Tricarboxylic Acid Cycle.
